Organism: Fervidobacterium nodosum (strain ATCC 35602 / DSM 5306 / Rt17-B1)

Sub-pathway: UDP from UMP (UMPK route)
Step 1 of 1: Uridylate kinase, gene pyrH (Fnod_0828), UniProt A7HL98, EC 2.7.4.22
  UMP + ATP = UDP + ADP [RHEA:24400]
  Regulation: Inhibited by UTP.
  Location: Cytoplasm
  Evidence for the pathway: by sequence model

Pathway: CTP biosynthesis via de novo pathway (pyrimidine metabolism) in Fervidobacterium nodosum (strain ATCC 35602 / DSM 5306 / Rt17-B1).
